Regulator: hsa-miR-1-5p
Type: microRNA
Organism: Homo sapiens
Identifier: URS000075C105_9606

Targets:
1. hsa-miR-1-5p (microRNA) represses the expression of CCND2 by post transcriptional regulation. PMID 21752897
2. hsa-miR-1-5p (microRNA) represses the expression of CXCL12 by post transcriptional regulation. PMID 21752897
3. hsa-miR-1-5p (microRNA) represses the expression of CXCR4 by post transcriptional regulation. PMID 21752897